LndYR regulon
Saccharopolyspora erythraea NRRL 2338, RegPrecise 3

Biological process: Antibiotic resistance
Regulator family: GntR/Others
Regulator locus tag: SACE_7195
Regulog: LndYR - Frankineae/Propionibacterineae/Pseudonocardiaceae
Regulator type: Transcription factor
Size: 3 genes in 1 operons
Method: comparative genomics reconstruction; positions are relative to the first gene's start codon

Regulated operons:
Operon lndYR-lndWA-lndWP
  Site: ATTATCCTATGGTCATAGGTAATT at -44 (score 3.7)
  lndYR (SACE_7195): Transcriptional regulator of landomycin production, GntR family
  lndWA (SACE_7194): Landomycin ABC transporter, ATP-binding protein
  lndWP (SACE_7193): Landomycin ABC transporter, permease protein
